# Probable tRNA sulfurtransferase (gene THII, UniProt C4Z0P7, HMDBP12318); also called Sulfur carrier protein ThiS sulfurtransferase, Thiamine biosynthesis protein ThiI, tRNA 4-thiouridine synthase

Organism: Lachnospira eligens ATCC 27750
EC: 2.8.1.4
Specific function: Catalyzes the ATP-dependent transfer of a sulfur to tRNA to produce 4-thiouridine in position 8 of tRNAs, which functions as a near-UV photosensor. Also catalyzes the transfer of sulfur to the sulfur carrier protein ThiS, forming ThiS-thiocarboxylate. This is a step in the synthesis of thiazole, in the thiamine biosynthesis pathway. The sulfur is donated as persulfide by IscS.
Domains: ThiI (PF02568), THUMP (PF02926)

## Pathways
Biosynthesis of cofactors (map01240); Sulfur relay system (map04122); thiamine diphosphate biosynthesis; Thiamine metabolism (map00730)

## Associated metabolites
4-Thiouridine

## Gene Ontology
Biological process: thiamine diphosphate biosynthetic process; thiamine biosynthetic process; tRNA thio-modification
Cellular component: cytoplasm
Molecular function: sulfurtransferase activity; ATP binding; tRNA adenylyltransferase activity; tRNA binding

## References
PMID 19321416